Coramitug (USAN/INN)
KEGG drug D13140

[Properties]
  Formula: C6574H10152N1736O2042S48
  Exact mass: 147625.0513
  Mol weight: 147716.56
  Type: Peptide Monoclonal antibody
  Sequence: (Heavy chain) EVQLVESGGG LVQPGGSLKL SCAASGFTFS SYTMSWVRQT PEKRLELVAE INNSGDTTYY PDTVKGRFTI SRDNAKNTLY LQMSSLKSED TAMYYCARHY YYGGGYGGWF FDVWGQGTLV TVSSASTKGP SVFPLAPSSK STSGGTAALG CLVKDYFPEP VTVSWNSGAL TSGVHTFPAV LQSSGLYSLS SVVTVPSSSL GTQTYICNVN HKPSNTKVDK RVEPKSCDKT HTCPPCPAPE LLGGPSVFLF PPKPKDTLMI SRTPEVTCVV VDVSHEDPEV KFNWYVDGVE VHNAKTKPRE EQYNSTYRVV SVLTVLHQDW LNGKEYKCKV SNKALPAPIE KTISKAKGQP REPQVYTLPP SREEMTKNQV SLTCLVKGFY PSDIAVEWES NGQPENNYKT TPPVLDSDGS FFLYSKLTVD KSRWQQGNVF SCSVMHEALH NHYTQKSLSL SPGK (Light chain) DIVMTQSPLS LPVTPGEPAS ISCRSSKSLL HSNGNTYLYW FLQKPGQSPQ LLIYRVSNLA SGVPSRFSGS GSGTDFTLKI SRVEAEDVGV YYCMQHLEYP LTFGQGTKLE IKRTVAAPSV FIFPPSDEQL KSGTASVVCL LNNFYPREAK VQWKVDNALQ SGNSQESVTE QDSKDSTYSL SSTLTLSKAD YEKHKVYACE VTHQGLSSPV TKSFNRGEC (Disulfide bridge: H22-H96, H151-H207, H227-L219, H233-H'233, H236-H'236, H268-H328, H374-H432, H'22-H'96, H'151-H'207, H'227-L'219, H'268-H'328, H'374-H'432, L23-L93, L139-L199, L'23-L'93, L'139-L'199)

[Efficacy]
  Anti-transthyretin misfolded

[Targets]
  TTR

[Pathways of the targets]
  Thyroid hormone synthesis (hsa04918)

[Classification]
  Target-based classification of drugs > Transporters > Other transporters > Others > TTR

[Comment]
  Treatment of hereditary or wild-type ATTR CM

[Cross-references]
  CAS: 2626841-92-5
  PubChem: 517706579
